Increased 11β-Hydroxysteroid dehydrogenase type 1 activity leading to MASLD progression via insulin resistance-associated endoplasmic reticulum stress
Adverse outcome pathway 626, AOP-Wiki. Short name: Increased 11β-HSD1 leading to MASLD via IR-associated ER stress
OECD status: Under Development

Abstract:
This adverse outcome pathway (AOP) describes a mechanistic sequence linking altered glucocorticoid receptor (GR) signaling to the progression of metabolic dysfunction–associated steatotic liver disease (MASLD) through suppression of hepatic de novo lipogenesis (DNL) and subsequent mitochondrial dysfunction. Disruption of GR signaling reduces coordinated lipogenic and lipid-buffering pathways in hepatocytes, impairing the safe esterification and storage of fatty acids. This imbalance promotes hepatocellular lipotoxicity, mitochondrial dysfunction, oxidative stress, and hepatocyte injury, triggering inflammatory and fibrogenic responses. Activation of Kupffer cells, hepatic stellate cells, and TGF-β signaling drives extracellular matrix deposition and fibrotic remodeling, ultimately leading to steatohepatitis (MASH), fibrosis, and cirrhosis. This AOP provides a biologically plausible and complementary framework to support the identification and prioritization of endocrine-disrupting chemicals (EDCs) that interfere with GR-regulated lipid homeostasis and contribute to MASLD progression.

Events in order:
1. Molecular initiating event: Increase, 11β-Hydroxysteroid dehydrogenase type 1 activity [molecular level]
2. Key event: Increase, Hepatic intracellular active glucocorticoids [cellular level]
3. Key event: Increase, Glucocorticoid receptor activation [molecular level]
4. Key event: Increase, Insulin resistance [organ level]
5. Key event: Increase, Adipose lipolysis [tissue level]
6. Key event: Increased, Fatty acid influx [cellular level]
7. Key event: Increase, Hepatocellular lipotoxicity [cellular level]
8. Key event: Increase, Endoplasmic reticulum stress [cellular level]
9. Key event: Increase, Cell injury/death [cellular level]
10. Key event: Increase, Kupffer cell activation [cellular level]
11. Key event: Increase, Transforming growth factor-beta signaling [molecular level]
12. Key event: Increase, Hepatic stellate cell activation [cellular level]
13. Key event: Increase, Collagen accumulation [tissue level]
14. Key event: Increase, Regenerative nodule formation [tissue level]
15. Adverse outcome: Increase, Liver steatosis [organ level]
16. Adverse outcome: Increase, Steatohepatitis [organ level]
17. Adverse outcome: Increase, Liver fibrosis [organ level]
18. Adverse outcome: Increase, Cirrhosis [organ level]

Causal links:
- Increase, 11β-Hydroxysteroid dehydrogenase type 1 activity -> Increase, Hepatic intracellular active glucocorticoids (adjacent)
- Increase, Hepatic intracellular active glucocorticoids -> Increase, Glucocorticoid receptor activation (adjacent)
- Increase, Glucocorticoid receptor activation -> Increase, Insulin resistance (adjacent)
- Increase, Insulin resistance -> Increase, Adipose lipolysis (adjacent)
- Increase, Adipose lipolysis -> Increased, Fatty acid influx (adjacent)
- Increased, Fatty acid influx -> Increase, Liver steatosis (adjacent)
- Increase, Liver steatosis -> Increase, Hepatocellular lipotoxicity (adjacent)
- Increase, Hepatocellular lipotoxicity -> Increase, Endoplasmic reticulum stress (adjacent)
- Increase, Endoplasmic reticulum stress -> Increase, Cell injury/death (adjacent)
- Increase, Cell injury/death -> Increase, Kupffer cell activation (adjacent)
- Increase, Kupffer cell activation -> Increase, Steatohepatitis (adjacent)
- Increase, Steatohepatitis -> Increase, Transforming growth factor-beta signaling (adjacent)
- Increase, Transforming growth factor-beta signaling -> Increase, Hepatic stellate cell activation (adjacent)
- Increase, Hepatic stellate cell activation -> Increase, Collagen accumulation (adjacent)
- Increase, Collagen accumulation -> Increase, Liver fibrosis (adjacent)
- Increase, Liver fibrosis -> Increase, Regenerative nodule formation (adjacent)
- Increase, Regenerative nodule formation -> Increase, Cirrhosis (adjacent)

Taxa (evidence): human, mouse, rat

Background:
While increased de novo lipogenesis is commonly associated with hepatic steatosis, emerging evidence indicates that suppression of lipogenic pathways can also exacerbate liver injury by limiting the hepatocyte’s capacity to safely process and store fatty acids. De novo lipogenesis contributes not only to triglyceride synthesis but also to lipid remodeling and buffering processes that protect against lipotoxic species accumulation.
Glucocorticoid receptor (GR) signaling regulates key transcriptional programs involved in hepatic lipogenesis, fatty acid handling, and mitochondrial metabolism. Altered GR signaling—due to dysregulation or chemical interference—can reduce DNL, disrupt lipid homeostasis, and shift hepatocytes toward accumulation of toxic lipid intermediates. This AOP was developed to capture this less intuitive but mechanistically important route linking altered GR signaling to MASLD progression.

Development strategy:
The AOP was developed through expert-driven pathway conceptualization supported by targeted literature evaluation in the areas of endocrine regulation, hepatic lipid metabolism, and chronic liver disease. Initial scoping identified reduced DNL as a plausible upstream disturbance capable of promoting hepatocellular lipotoxicity independent of increased lipid influx.
Focused literature searches were conducted to identify evidence supporting:
-
GR regulation of hepatic lipogenic gene networks
-
Consequences of suppressed DNL on lipid buffering and toxicity
-
Links between lipotoxicity, mitochondrial dysfunction, and oxidative stress
-
Inflammatory and fibrogenic signaling driving disease progression
Evidence from human clinical studies, animal models, and mechanistic in vitro systems was evaluated for biological plausibility, consistency, and relevance to regulatory toxicology, particularly in the context of chronic, low-dose chemical exposure.

Regulatory relevance (Increase, Liver steatosis):
Steatosis is a regulatory endpoint and has been used as an endpoint in many US EPA assessments, including IRIS assessments.

Regulatory relevance (Increase, Steatohepatitis):
Steatohepatitis represents a clinically recognized and pathologically defined stage of metabolic dysfunction–associated steatotic liver disease (MASLD), characterized by hepatic steatosis accompanied by hepatocellular injury and inflammation. It is a critical transition point between reversible metabolic steatosis and progressive, potentially irreversible liver pathology, including fibrosis, cirrhosis, and hepatocellular carcinoma. As such, an increase in steatohepatitis severity constitutes a biologically meaningful and adverse health outcome.
Human Health Relevance
Steatohepatitis (formerly NASH; now MASH under MASLD nomenclature) is associated with:
-
Increased risk of liver fibrosis progression
-
Elevated liver-related morbidity and mortality
-
Increased risk of hepatocellular carcinoma
-
Higher overall cardiometabolic mortality
Histologically confirmed steatohepatitis is a strong predictor of disease progression compared to simple steatosis. Therefore, regulatory concern is substantially higher once inflammatory and hepatocellular injury components are present.
Scientific Basis for Domain of Applicability
Taxonomic Applicability
The adverse outcome is highly relevant to mammals, particularly humans, due to conserved hepatic architecture, lipid metabolism, inflammatory signaling, and fibrogenic pathways. Rodent models (e.g., high-fat diet, Western diet, glucocorticoid exposure models) reliably reproduce key histopathological features of steatohepatitis, including:
-
Steatosis with hepatocyte ballooning
-
Lobular inflammation
-
Early perisinusoidal fibrosis
This cross-species concordance supports high biological plausibility within Mammalia.
Life Stage Applicability
The adverse outcome is most relevant in adolescent and adult life stages, where metabolic systems are fully developed and chronic exposure conditions can lead to progressive disease. While pediatric MASLD exists, the majority of mechanistic and regulatory evidence derives from adult populations and adult rodent models.
Sex Applicability
Steatohepatitis occurs in both males and females. Sex differences in susceptibility and progression rate have been reported, likely reflecting hormonal influences on lipid metabolism and inflammation. However, the pathological entity and its progression mechanisms are conserved across sexes.
Weight of Evidence for Adversity
The weight of evidence supporting steatohepatitis as an adverse outcome is strong based on:
-
Clinical Evidence
-
Histologically confirmed steatohepatitis predicts fibrosis progression and mortality.
-
Longitudinal human studies demonstrate increased liver-related outcomes compared to simple steatosis.
-
Pathophysiological Evidence
-
Hepatocyte ballooning reflects cellular injury and cytoskeletal disruption.
-
Inflammatory infiltration drives sustained tissue damage and fibrogenesis.
-
Cytokine and TGF-β signaling link inflammation directly to fibrosis progression.
-
Consistency Across Models
-
Reproducible induction in multiple rodent models.
-
Mechanistic concordance between experimental systems and human disease.
-
Irreversibility Consideration
-
While early steatohepatitis may be partially reversible, sustained inflammation significantly increases the probability of irreversible fibrosis.
Regulatory Relevance
An increase in steatohepatitis severity represents:
-
A clear adverse effect at the organ level
-
A progression beyond adaptive metabolic perturbation
-
A disease-defining pathological state recognized in clinical practice
From a regulatory perspective, this adverse outcome is relevant for:
-
Hazard identification
-
Chronic toxicity assessment
-
Endocrine and metabolic disruptor evaluation
-
Integration into adverse outcome pathways supporting chemical prioritization
Because steatohepatitis is a well-defined diagnostic and pathological entity with established clinical consequences, it provides a robust anchor for AOP-based risk assessment frameworks.

Regulatory relevance (Increase, Liver fibrosis):
From the OECD - GUIDANCE DOCUMENT ON DEVELOPING AND ASSESSING ADVERSE OUTCOME PATHWAYS - Series on Testing and Assessment 18: "...an adverse effect that is of regulatory interest (e.g. repeated dose liver fibrosis)"

Regulatory relevance (Increase, Cirrhosis):
An increase in cirrhosis represents:
-
A severe, adverse organ-level outcome
-
Largely irreversible structural liver damage
-
A major determinant of liver-related morbidity and mortality
From a regulatory perspective, cirrhosis constitutes a high-concern adverse outcome suitable for:
-
Chronic toxicity hazard identification
-
Chemical prioritization
-
Risk assessment frameworks
Because cirrhosis reflects irreversible architectural and functional liver impairment, it anchors the most severe end of MASLD progression within the AOP network.

Overall assessment:
This AOP is biologically plausible and supported by moderate to strong empirical evidence demonstrating that impaired lipogenic capacity can exacerbate lipotoxic stress and liver injury. The sequence of events reflects conserved cellular stress responses and fibrogenic mechanisms observed across mammalian species.
The AOP is particularly relevant for hazard identification and prioritization of chemicals that interfere with GR signaling and hepatic lipid homeostasis but may not induce classical steatogenic responses. While quantitative understanding across the full pathway is limited, the overall weight of evidence supports its inclusion within an AOP network describing GR-mediated MASLD progression.

Domain of applicability:
-
Taxa: Mammals (humans and laboratory rodents)
-
Life stage: Primarily adolescents and adults
-
Sex: Applicable to both sexes, with potential sex-dependent modulation of lipogenic responses
-
Biological context: Chronic endocrine perturbation, metabolic stress, or impaired lipid handling
This AOP is not intended to describe acute liver toxicity and is most applicable to chronic exposure scenarios.

Essentiality of the key events:
Evidence supporting the essentiality of the key events includes:
-
Altered GR signaling: Experimental manipulation of GR activity alters hepatic lipogenic programs and lipid handling capacity.
-
Reduced de novo lipogenesis: Suppression of DNL limits safe fatty acid esterification, increasing susceptibility to lipotoxic injury.
-
Hepatocellular lipotoxicity and mitochondrial dysfunction: Restoration of lipid buffering or mitochondrial function attenuates oxidative stress and cell injury.
-
Inflammatory and fibrogenic activation: Inhibition of Kupffer cell activation, hepatic stellate cell activation, or TGF-β signaling reduces fibrosis progression in experimental models.
These findings support the essential role of each KE in driving downstream MASLD outcomes.

Weight of evidence:
Across the KERs in this AOP:
-
Biological plausibility is strong, based on established roles of GR signaling and lipogenic pathways in hepatocyte homeostasis.
-
Empirical support is moderate, with increasing evidence linking reduced DNL to lipotoxicity and mitochondrial stress.
-
Quantitative understanding is limited to individual relationships, with few studies integrating effects across multiple downstream events.
Overall, the weight of evidence supports confidence in the pathway for regulatory-relevant applications.

Known modulating factors:
Modulating Factor (MF) | Influence or Outcome | KER(s) involved
Dietary fatty acid composition | Modulates reliance on DNL for lipid buffering | DNL ↓ → lipotoxicity
Insulin signaling status | Influences lipogenic gene expression | GR signaling → DNL
Mitochondrial capacity | Alters susceptibility to oxidative stress | Lipotoxicity → mitochondrial dysfunction
Inflammatory milieu | Amplifies hepatocyte injury and fibrosis | Oxidative stress → fibrosis

Quantitative considerations:
Quantitative data exist for individual steps linking reduced DNL to altered lipid profiles and hepatocellular stress. However, quantitative integration across mitochondrial, inflammatory, and fibrotic events is currently limited. This AOP is therefore best applied qualitatively or semi-quantitatively.

Potential applications:
This AOP may support:
-
Identification of GR-modulating chemicals that disrupt hepatic lipid buffering
-
Complementary assessment of non-steatogenic mechanisms contributing to MASLD
-
Development of integrated testing strategies incorporating lipid handling and mitochondrial endpoints
-
AOP network construction capturing multiple GR-mediated routes to MASLD progression